Pathway figure: HPA Axis and Allopregnanolone on the Neurobiology of Major Depressive Disorders and PTSD
Paper: The Role of HPA Axis and Allopregnanolone on the Neurobiology of Major Depressive Disorders and PTSD. Felipe Borges Almeida, et al. Int J Mol Sci. 2021 Jun;22(11):5495. PMC8197074, F1

Caption: Allopregnanolone (and its isomer pregnanolone) synthesis pathway from pregnenolone.
